Organism: Homo sapiens
Source: Surfaceome, subclasses

Members (3):
1. ANPEP, ENPEP, LNPEP

Category: 3.4.11